MNXR200181: 3-oxoacyl-[acyl-carrier-protein] reductase

Reaction: 3-oxopentanoyl-[TcsA polyketide synthase] + H(+) + NADPH = (3R)-3-hydroxypentanoyl-[TcsA polyketide synthase] + NADP(+)
Mass and charge balanced.
Compounds:
- 3-oxopentanoyl-[TcsA polyketide synthase] (MNXM1562635; metacycM:3-oxo-pentanoyl-TcsA-PKS), C19H31N3O10PS*2, charge -1, SMILES [*]N[C@@H](COP(=O)([O-])OCC(C)(C)[C@@H](O)C(=O)NCCC(=O)NCCSC(=O)CC(=O)CC)C([*])=O
- H(+) (MNXM1; mnx:PROTON), H, charge 1, SMILES [H+]
- NADPH (MNXM738702; chebi:57783), C21H26N7O17P3, charge -4, SMILES NC(=O)C1=CN([C@@H]2O[C@H](COP(=O)([O-])OP(=O)([O-])OC[C@H]3O[C@@H](N4C=NC5=C4N=CN=C5N)[C@H](OP(=O)([O-])[O-])[C@@H]3O)[C@@H](O)[C@H]2O)C=CC1
- (3R)-3-hydroxypentanoyl-[TcsA polyketide synthase] (MNXM1562638; metacycM:3R-Hydroxypentanoyl-TcsA-PKS), C19H33N3O10PS*2, charge -1, SMILES [*]N[C@@H](COP(=O)([O-])OCC(C)(C)[C@@H](O)C(=O)NCCC(=O)NCCSC(=O)C[C@H](O)CC)C([*])=O
- NADP(+) (MNXM5; chebi:58349), C21H25N7O17P3, charge -3, SMILES NC(=O)C1=CC=C[N+]([C@@H]2O[C@H](COP(=O)([O-])OP(=O)([O-])OC[C@H]3O[C@@H](N4C=NC5=C4N=CN=C5N)[C@H](OP(=O)([O-])[O-])[C@@H]3O)[C@@H](O)[C@H]2O)=C1
EC numbers: 1.1.1.100 (3-oxoacyl-[acyl-carrier-protein] reductase)

The same reaction in each source database:
- MetaCyc RXN-23642: (3R)-3-hydroxypentanoyl-[TcsA polyketide synthase] + NADP+ <= 3-oxopentanoyl-[TcsA polyketide synthase] + NADPH + H+
